Pathway figure: New model for phrenic long-term facilitation with multiple signaling pathways
Paper: Signalling mechanisms of long term facilitation of breathing with intermittent hypoxia. Matthew E Pamenter, et al. F1000Prime Rep. 2013;5:23. PMC3702218, F2
Automatic matches of the figure's words to Mus musculus gene names (unchecked): Epor, Bdnf, gs, Gs

Caption: The Gqpathway (blue arrows) proceeds as described in but can also be activated by α1-adrenergic receptors (α1R) and less severe hypoxia than the Gspathway []. The Gspathway (green arrows) can be induced by the activation of adenosine type 2A receptors (A2AR) or serotonin type 7 receptors (5-HT7R), which are coupled to Gs proteins. Gssignaling activates protein kinase A (PKA), which stimulates immature TrkB to modulate phospho-protein kinase B (pAkt). In other systems, this phosphorylates glutamatergic N-methyl-d-aspartate receptors (NMDARs) and increases sensitivity to pre-synaptic glutamate release. Recently, additional pathways (dashed arrows) have been described wherein vascular endothelial growth factor receptor-2 (VEGFR-2) or erythropoietin receptor (EPOR) induce LTF via phosphoinositide 3-kinase (PI3K) and pAkt, and perhaps pERK. Potential effects of reactive oxygen species on Gs and Gqpathway interactions are not shown. Figure 2 is modified from [].
